Left side:
- dibenzo-p-dioxin [oxanthrene]: CHEBI:28891; formula C12H8O2, charge 0; SMILES c1ccc2c(c1)Oc1ccccc1O2
- NADH [NADH(2−)]: CHEBI:57945; formula C21H27N7O14P2, charge -2; SMILES NC(=O)C1=CN([C@@H]2O[C@H](COP(=O)([O-])OP(=O)([O-])OC[C@H]3O[C@@H](n4cnc5c(N)ncnc54)[C@H](O)[C@@H]3O)[C@@H](O)[C@H]2O)C=CC1
- O2 [dioxygen]: CHEBI:15379; formula O2, charge 0; SMILES O=O
Right side:
- 2,2',3-trihydroxydiphenyl ether [2,2',3-trihydroxydiphenyl ether(2−)]: CHEBI:79174; formula C12H8O4, charge -2; SMILES [O-]c1ccccc1Oc1cccc(O)c1[O-]
- NAD(+) [NAD(1−)]: CHEBI:57540; formula C21H26N7O14P2, charge -1; SMILES NC(=O)c1ccc[n+]([C@@H]2O[C@H](COP(=O)([O-])OP(=O)([O-])OC[C@H]3O[C@@H](n4cnc5c(N)ncnc54)[C@H](O)[C@@H]3O)[C@@H](O)[C@H]2O)c1
- H(+) [hydron]: CHEBI:15378; formula H, charge 1; SMILES [H+]
Reaction SMILES (left to right): C1=CC=C2OC3=CC=CC=C3OC2=C1.NC(=O)C1=CN([C@@H]2O[C@H](COP(=O)([O-])OP(=O)([O-])OC[C@H]3O[C@@H](N4C=NC5=C4N=CN=C5N)[C@H](O)[C@@H]3O)[C@@H](O)[C@H]2O)C=CC1.O=O>>[O-]C1=CC=CC=C1OC1=C([O-])C(O)=CC=C1.NC(=O)C1=CC=C[N+]([C@@H]2O[C@H](COP(=O)([O-])OP(=O)([O-])OC[C@H]3O[C@@H](N4C=NC5=C4N=CN=C5N)[C@H](O)[C@@H]3O)[C@@H](O)[C@H]2O)=C1.[H+]
Status: approved, chemically balanced.

These participants make up RHEA:42472: dibenzo-p-dioxin + NADH + O2 = 2,2',3-trihydroxydiphenyl ether + NAD(+) + H(+)
Cross-references: KEGG R05439
Comment: Reaction catalysed by dibenzofuran 4,4a-dioxygenase (EC 1.14.12.-)
